Causal activity model. Organism: Mus musculus.

1. activity of Fabp1 [PMID 19815623]
   is causally upstream of or within step 2 (cholesterol homeostasis) [PMID 19815623]
2. cholesterol homeostasis
   occurs in: liver [PMID 19815623]
   in female
3. activity of Fabp1 [PMID 19815623]
   is causally upstream of or within step 4 (triglyceride homeostasis) [PMID 19815623]
4. triglyceride homeostasis
   occurs in: liver [PMID 19815623]
   in male
5. cholesterol binding, enabled by Fabp1 [PMID 19815623]
6. sterol binding, enabled by Fabp1 [PMID 19815623]

Gene products: Fabp1

Model: Fabp1 mouse PMID:19815623